PhoG, Anthrone oxygenase (MITE MITE0000162; uniprot UPI00206D4B6A, genpept UPG58736.1)

Previously referenced retired MIBiG ID BGC0003093.

Reaction 1: oxidation. Responsible for the conversion of emodin anthrone to emodin by oxidation during biosynthesis of phomoxanthone A
  Cc1cc(O)c2c(c1)Cc1cc(O)cc(O)c1C2=O => Cc1cc(O)c2c(c1)C(=O)c1cc(O)cc(O)c1C2=O [intermediate]
  reaction SMARTS: [#6:19]-[c:18]1[c:15][c:12](-[#8:16])[c:5]2-[#6:2](=[O:6])-[c:1]3[c:4](-[#8:10])[c:9][c:13](-[#8:17])[c:8][c:3]3-[#6:7]-[c:11]2[c:14]1>>[#6:19]-[c:18]1[c:15][c:12](-[#8:16])[c:5]2-[#6:2](=[O:6])-[c:1]3[c:4](-[#8:10])[c:9][c:13](-[#8:17])[c:8][c:3]3-[#6:7](=[O])-[c:11]2[c:14]1
  evidence: Heterologous expression; doi:10.1021/acs.orglett.2c01050

References: doi:10.1021/acs.orglett.2c01050